Pathway: selenocysteinyl-tRNA(Sec) biosynthesis
Organism: Leptospira biflexa serovar Patoc (strain Patoc 1 / ATCC 23582 / Paris)

Class: Aminoacyl-tRNA biosynthesis

Sub-pathway: L-seryl-tRNA(Sec) from L-serine and tRNA(Sec)
Step 1 of 1: Serine--tRNA ligase, gene serS (LEPBI_I3467), UniProt B0SRZ1, EC 6.1.1.11
  tRNA(Ser) + L-serine + ATP = L-seryl-tRNA(Ser) + AMP + diphosphate + H(+) [RHEA:12292]
  tRNA(Sec) + L-serine + ATP = L-seryl-tRNA(Sec) + AMP + diphosphate + H(+) [RHEA:42580]
  Location: Cytoplasm
  Evidence for the pathway: by sequence model
